Complex: ZNT3 proton-coupled zinc antiporter homodimer
Organism: Homo sapiens
Complex Portal accession: CPX-8426
Also called: SLC30A3 zinc transporter homodimer
Assembly: Homodimer

Proton-coupled zinc ion antiporter present in synaptic-like microvesicles, regulating vesicular zinc concentrations in presynaptic cells. May play a role in maintaining cellular zinc ion homeostasis in the brain.

Properties: Forms a dimeric structure with four Zn2+ binding sites within each subunit. The transmembrane domain of each subunit undergoes a large structural rearrangement during the transport cycle. When in the inward-facing state, the higher cytosolic pH environment allows for high-affinity Zn2+ binding at the primary Zn2+ binding site. On moving to the outward-facing state, the primary Zn2+ binding site becomes exposed to the low pH environment of the insulin secretory granule and the subsequent protonation of site, most probably on two histidine residues, effectively reduce the Zn2+ affinity and promotes its release.

Gene Ontology: transmembrane transporter complex (GO:1902495); antiporter activity (GO:0015297); zinc ion transmembrane transporter activity (GO:0005385); zinc ion binding (GO:0008270); microvesicle (GO:1990742)

Components:
1. SLC30A3 (Probable proton-coupled zinc antiporter SLC30A3, UniProt Q99726), 2 copies

Ligands: Zinc2+ (CHEBI:29105)
Rhea reactions: RHEA:72627
Evidence: physical interaction evidence used in manual assertion (ECO:0000353); intact:EBI-16359942
References: PMID 19521526, PMID 33485965, PMID 21548772